microRNA: ssc-miR-671-5p
Species: Homo sapiens
Database: miRTarBase
Content: experimentally tested microRNA to target interactions; genes are those of the organism named

Repressed targets with strong evidence (1):
- ESR1 (estrogen receptor 1): Luciferase reporter assay, qRT-PCR; PMID 32138165
